A human gene variant entry

## Variations
* mutations; OmimVar: 606475

## Networks
* Cobalamin transport and metabolism (nt06538)

## Diseases
* Methylmalonic aciduria (H00174)

This variant is CD320 deficiency.
KEGG variant 51293v1, Homo sapiens
Type: Loss of function
Gene: CD320  CD320 antigen isoform 1 precursor

## References
* Quadros EV et al. Positive newborn screen for methylmalonic aciduria identifies the first mutation in TCblR/CD320, the gene for cellular uptake of transcobalamin-bound vitamin B(12). Hum Mutat 31:924-9 (2010) doi:10.1002/humu.21297
